MNXR182701: fatty-acyl-ACP mitochondrial transport

Reaction: O-(S-tetradecanoylpantetheine-4'-phosphoryl)-L-serine residue [side 1] = O-(S-tetradecanoylpantetheine-4'-phosphoryl)-L-serine residue [side 2]
Mass and charge balanced. Transport between compartments.

The same reaction in each source database:
- ModelSEED rxn39076 (fatty-acyl-ACP mitochondrial transport; FA140ACPtm; fatty-acyl-ACP transport): Myristoyl-ACPs [outside] = Myristoyl-ACPs [inside]
